Interactions of ALS/FTD associated genes with autophagy pathway
Is amyotrophic lateral sclerosis/frontotemporal dementia an autophagy disease?. Zhiqiang Deng, et al. Mol Neurodegener. 2017;12:90. PMC5746010, F1

Interactions of ALS/FTD associated genes with autophagy pathway. Several ALS/FTD genes take part in the selective autophagy pathway, which controls the clearance of ubiquitinated proteins and damaged organelles. Autophagy kinase TBK1 phosphorylates two known autophagy receptors p62 and OPTN to facilitate the clearance of ubiquitinated proteins. TBK1 also phosphorylates SMCR8 to regulate the formation of SMCR8, WDR41 and C9ORF72 complex, which acts as a GEF (GDP/GTP exchange factor) for RAB8a/13b, which is associated with the dynamics of autophagosomes. The C9ORF72 complex potentially regulates the ULK1 kinase activity. C9ORF72 can interact with Rab1a and ULK1 complex to regulate autophagy initiation. Moreover, C9ORF72 can negatively regulate autophagy by increasing mTORC1 activity. TDP-43 regulates mTORC1 activity; however, it can enhance autophagosome–lysosome fusion in an mTORC1 independent manner. VAPB, together with PTPIP51, deregulates autophagy flux by controlling the ER-mitochondria contacts. VCP, which cooperates with UBXD1 and YOD1, maintains lysosomal homeostasis. Underlined genes are linked to ALS/FTD. Abbreviations: ALS: Amyotrophic lateral sclerosis; FTD: Frontal-temporal dementia; TDP-43: Transactive response DNA-binding protein 43; SMCR8; Smith-Magenis Chromosome Region gene 8; WDR41: WD repeat domain 41; ULK1: Unc-51 Like Autophagy Activating Kinase 1; C9ORF72: Chromosome 9 open reading frame 72; GEF: Guanine nucleotide exchange factor; mTORC1: mechanistic target of rapamycin complex 1; TBK1: TANK-binding kinase 1; OPTN: Optineurin; LC3: microtubule-associated protein1 light chain 3; VAPB: Vesicle associated membrane protein associated protein B; VCP: Valosin containing protein; SigR1: Sigma receptor-1; UBXD1: ubiquitin regulatory X (UBX) domain-containing protein 1; YOD1: yeast OTU deubiquinating enzyme 1; ER: endoplasmic reticulum; mito: mitochondria; PTPIP51: protein tyrosine phosphatase interacting protein 51.

Candidate Homo sapiens genes, from OCR of the figure and alias matching: C9orf72, RAB1A, SMCR8, WDR41, ULK1, ATG13, RAB8A, ATG101, ATG14, NRBF2, TBK1, OPTN, VAPB, YOD1, VCP
